Automatic matches of the figure's words to Homo sapiens gene names (unchecked): SOAT2, ITK, BRD4, BCLAF1, CTLA4, IL21R, ITGB2, EED, FGR, SELPLG, HLA-DMB, CD74, MPEG1, PTPN6, PTPN22, FCHO1, TRAF1, CCR5, S1PR4, LTA, CBFB, TBX21, IFNG, RUNX3
Automatic matches of the figure's words to Mus musculus gene names (unchecked): Soat2, Itk, Brd4, Bclaf1, Ctla4, Il21r, Itgb2, Eed, Fgr, Selplg, Cd74, Mpeg1, Ptpn6, Ptpn22, Fcho1, Traf1, Ccr5, S1pr4, Lta, Cbfb, Tbx21, Ifng, Runx3, fc

Caption: Predicted regulatory interaction in IFNy-Th1 pathway. Network composed by 19 genes involved in IFNy-Th1 pathway, and the top 7 TF predicted as targeting those 19 genes, according to OLOGRAM based on ReMap database. TF are written in blue in diamond, and genes in black in rectangle. Shapes borders are colored according to the fold change, from green to red.
Paper: Epigenetic regulation of transcription factor binding motifs promotes Th1 response in Chagas disease cardiomyopathy. Pauline Brochet, et al. Front Immunol. 2022;13:958200. PMC9441916, F5
Pathway figure: Epigenetic regulation of transcription factor binding motifs promotes Th1 response in Chagas disease cardiomyopathy
